Dimethyl ether degradation pathway (EAWAG Biocatalysis/Biodegradation Database)

Dimethyl ether Pathway Map
Dimethyl ether, also known as methyl ether or wood ether, is a colorless gas that has been used in refrigeration applications. If oxygenated on one of the carbon atoms, it will undergo spontaneous decomposition to methanol and formaldehyde. This has been demonstrated to be catalyzed by a nitrifying bacterium expressing ammonia monooxygenase. Dimethyl ether has also been shown to be oxidized by methanotrophic bacteria but it does not serve as a growth substrate for those bacteria (Meyers AJ Jr., 1982).
Organisms known to start this pathway: Nitrosomonas europaea.

Reactions in order from the starting compound:
1. ammonia monooxygenase (EC 1.14.99.39): Dimethyl ether + O2 + AH2 => Methanol + Formaldehyde + H2O + A; rule bt0023: dialiphatic Ether to Alcohol + Aldehyde; reference: Hyman MR, Page CL, Arp DJ. Appl Environ Microbiol (1994) 60(8): 3033-5.

Text map:
                      Dimethyl ether(DME)
                    Nitrosomonas europaea
                              |
                              |
                              | ammonia
                              | monooxygenase
                              |
                              |
                              v
                 Formaldehyde + Methanol
                       \            /
                        \          /
                         \        /
                          \      /
                           \    /
                            \  /
                             vv
                           to the
                     C1 Metabolic Cycle